One subsystem of Haecon_GEMv05, a genome-scale metabolic model of Haemonchus contortus: 41 reactions and 18 genes.

1. (13E)-(15S)-11alpha,15-dihydroxy-9-oxoprost-13-enoate:NADP+ 15-oxidoreductase
   (13E)-11alpha-hydroxy-9,15-dioxoprost-13-enoate + H+ + NADPH <=> NADP+ + prostaglandin E1  (cytosol)
   Genes: V3C99_007878

2. MAR08547
   H2O + leukotriene C4 <=> glycine + leukotriene F4  (cytosol)

3. MAR08552
   H2O + LTD4 <=> glycine + leukotriene E4  (cytosol)

4. MAR08549
   H2O + leukotriene F4 <=> glutamate + leukotriene E4  (cytosol)

5. leukotriene-C4 hydrolase, EC 2.3.2.2
   H2O + leukotriene C4 <=> glutamate + LTD4  (endoplasmic reticulum)
   Genes: V3C99_005104

6. (5Z,13E)-(15S)-9alpha,11alpha-epidioxy-15-hydroxyprosta-5,13- dienoate D-isomerase, EC 5.3.99.2
   prostaglandin D2 <=> prostaglandin H2  (endoplasmic reticulum)
   Genes: V3C99_008196 or V3C99_010488 or V3C99_011365 or V3C99_011366 or V3C99_011368 or V3C99_011369 or V3C99_011370 or V3C99_011371 or V3C99_011372

7. (5Z,13E)-(15S)-9alpha,11alpha-epidioxy-15-hydroxyprosta-5,13- dienoate E-isomerase, EC 5.3.99.3
   prostaglandin E2 <=> prostaglandin H2  (endoplasmic reticulum)
   Genes: V3C99_018914

8. MAR08561
   20-OH-LTB4 + O2 => 20-COOH-LTB4 + H+ + H2O  (endoplasmic reticulum)

9. Cytochrome P450 Leukotriene B4
   20-OH-LTB4 + NADPH + 1.5 O2 => 20-COOH-LTB4 + 2 H2O + NADP+  (endoplasmic reticulum)
   Evidence: PMID 11160764, 2172735, 3001504

10. MAR03016
   prostaglandin E2 <=> H2O + prostaglandin A2  (mitochondria)
   Evidence: PMID 10200320, 234423

11. Glutathione Transferase, EC 2.5.1.18
   GSH + prostaglandin A2 <=> S-(PGA2)-glutathione  (mitochondria)
   Genes: V3C99_018865
   Evidence: PMID 9755286

12. Long-Chain-Fatty-Acid- Coenzyme A Ligase, EC 6.2.1.3
   6,7-dihydro-5-oxo-12-epi-LTB4 + ATP + CoA => 5-oxo-12(R)-hydroxy-eicosa-(8E,10E,14Z)-trienoyl-CoA + AMP + PPi  (mitochondria)
   Genes: V3C99_001177 or V3C99_008910 or V3C99_019229
   Evidence: PMID 9784915

13. Long-Chain-Fatty-Acid- Coenzyme A Ligase, EC 6.2.1.3
   6,7-dihydro-5-oxo-12-epi-LTB4 + ATP + CoA => 5-oxo-12(R)-hydroxy-eicosa-(8E,10E,14Z)-trienoyl-CoA + AMP + PPi  (endoplasmic reticulum)
   Genes: V3C99_001177 or V3C99_008910 or V3C99_019229
   Evidence: PMID 9784915

14. Long-Chain-Fatty-Acid- Coenzyme A Ligase, EC 6.2.1.3
   6,7-dihydro-5-oxo-12-epi-LTB4 + ATP + CoA => 5-oxo-12(R)-hydroxy-eicosa-(8E,10E,14Z)-trienoyl-CoA + AMP + PPi  (peroxisome)
   Genes: V3C99_001177 or V3C99_008910 or V3C99_019229
   Evidence: PMID 9784915

15. 3-Hydroxyacyl Coenzyme A Dehydrogenase, EC 1.1.1.35
   NAD+ + 3(S),12(R)-dihydroxy-5-oxo-eicosa-(8E,10E,14Z)-trienoyl-CoA <=> H+ + NADH + 3,5-dioxo-12(R)-hydroxy-eicosa-(8E,10E,14Z)-trienoyl-CoA  (cytosol)
   Genes: V3C99_009075
   Evidence: PMID 7649996

16. Palmitoyl Coenzyme A Hydrolase, EC 3.1.2.2
   H2O + 3-oxo-10(R)-hydroxy-octadeca-(6E,8E,12Z)-trienoyl-CoA <=> 3-oxo-10(R)-hydroxy-octadeca-(6E,8E,12Z)-trienoate + CoA + H+  (cytosol)
   Genes: V3C99_017659
   Evidence: PMID 11673457

17. 3-Hydroxyacyl Coenzyme A Dehydrogenase, EC 1.1.1.35
   NAD+ + 3(S),12(S)-dihydroxy-5-oxo-eicosa-(8E,10E,14Z)-trienoyl-CoA <=> H+ + NADH + 3,5-dioxo-12(S)-hydroxy-eicosa-(8E,10E,14Z)-trienoyl-CoA  (cytosol)
   Genes: V3C99_009075
   Evidence: PMID 7649996

18. Palmitoyl Coenzyme A Hydrolase, EC 3.1.2.2
   H2O + 3-oxo-10(S)-hydroxy-octadeca-(6E,8E,12Z)-trienoyl-CoA <=> 3-oxo-10(S)-hydroxy-octadeca-(6E,8E,12Z)-trienoate + CoA + H+  (cytosol)
   Genes: V3C99_017659
   Evidence: PMID 11673457

19. MAR03834, EC 1.5.1.29
   prostaglandin J2 <=> delta-12-prostaglandin J2  (mitochondria)
   Evidence: PMID 11786541, 8521498

20. Glutathione Transferase, EC 2.5.1.18
   GSH + delta-12-prostaglandin J2 <=> S-(9-deoxy-delta9,12-PGD2)-glutathione  (mitochondria)
   Genes: V3C99_018865
   Evidence: PMID 9755286

21. MAR03836
   prostaglandin J2 <=> delta-12-prostaglandin J2  (endoplasmic reticulum)
   Evidence: PMID 11786541, 8521498

22. Leukotriene-B4 20-Monooxygenase, EC 1.14.13.30
   10,11-dihydro-12-epi-LTB4 + H+ + NADPH + O2 => 20-OH-10,11-dihydro-LTB4 + H2O + NADP+  (cytosol)
   Evidence: PMID 8244977, 9862787

23. Palmitoyl Coenzyme A Hydrolase, EC 3.1.2.2
   H2O + 3(S),10(R)-OH-octadeca-6-trans-4,12-cis-trienoyl-CoA <=> CoA + H+ + 3(S),10(R)-OH-octadeca-6-trans-4,12-cis-trienoate  (cytosol)
   Genes: V3C99_017659
   Evidence: PMID 11673457

24. Long-Chain-Fatty-Acid- Coenzyme A Ligase, EC 6.2.1.3
   10,11-dihydro-12-epi-LTB4 + ATP + CoA => 10,11-dihydro-LTB4-CoA + AMP + PPi  (mitochondria)
   Genes: V3C99_001177 or V3C99_008910 or V3C99_019229
   Evidence: PMID 9784915

25. Long-Chain-Fatty-Acid- Coenzyme A Ligase, EC 6.2.1.3
   ATP + CoA + 10,11-dihydro-12-epi-LTB4 => 10,11-dihydro-LTB4-CoA + AMP + PPi  (endoplasmic reticulum)
   Genes: V3C99_001177 or V3C99_008910 or V3C99_019229
   Evidence: PMID 9784915

26. Long-Chain-Fatty-Acid- Coenzyme A Ligase, EC 6.2.1.3
   10,11-dihydro-12-epi-LTB4 + ATP + CoA => 10,11-dihydro-LTB4-CoA + AMP + PPi  (peroxisome)
   Genes: V3C99_001177 or V3C99_008910 or V3C99_019229
   Evidence: PMID 9784915

27. 3-Hydroxyacyl Coenzyme A Dehydrogenase, EC 1.1.1.35
   NAD+ + 3(S),5(S),12(R)-trihydroxy-eicosa-8-trans-6,14-cis-trienoyl-CoA <=> H+ + NADH + 3-oxo-5(S),12(R)-dihydroxy-eicosa-8-trans-6,14-cis-trienoyl-CoA  (cytosol)
   Genes: V3C99_009075
   Evidence: PMID 11368003, 9862787

28. MAR03878
   3 arachidonate + 5 H+ + 5 O2- => 3 9-peroxy-(5Z,7E,11Z,14Z)-eicosatetraenoate + 4 H2O  (cytosol)
   Evidence: PMID 2123555

29. MAR03880
   3 arachidonate + 5 H+ + 5 O2- => 3 12-peroxy-(5Z,8Z,10E,14Z)-eicosatetraenoate + 4 H2O  (cytosol)
   Evidence: PMID 2123555

30. MAR03882
   4 arachidonate + 5 O2 => 4 8-peroxy-(5Z,9E,11Z,14Z)-eicosatetraenoate + 2 H2O  (cytosol)
   Evidence: PMID 2123555

31. MAR03884
   3 arachidonate + 5 H+ + 5 O2- => 3 11-peroxy-(5Z,8Z,12E,14Z)-eicosatetraenoate + 4 H2O  (cytosol)
   Evidence: PMID 2123555

32. MAR03898, EC 3.1.2.2
   15(S)-HPETE <=> 15(S)-HEPE + H2O  (cytosol)
   Evidence: PMID 11034610

33. Glutathione Transferase, EC 2.5.1.18
   GSH + 9-deoxy-delta12-PGD2 <=> S-(9-deoxy-delta12-PGD2)-glutathione  (mitochondria)
   Genes: V3C99_018865
   Evidence: PMID 9755286

34. Glutathione Transferase, EC 2.5.1.18
   GSH + prostaglandin J2 <=> S-(PGJ2)-glutathione  (mitochondria)
   Genes: V3C99_018865
   Evidence: PMID 9755286

35. MAR03962, EC 1.13.11.34
   2 H+ + prostaglandin D2 <=> H2O + 9-deoxy-delta12-PGD2  (endoplasmic reticulum)
   Evidence: PMID 9755286

36. Glutathione Transferase, EC 2.5.1.18
   GSH + prostaglandin A1 <=> S-(PGA1)-glutathione  (mitochondria)
   Genes: V3C99_018865
   Evidence: PMID 9755286

37. Palmitoyl Coenzyme A Hydrolase, EC 3.1.2.2
   H2O + 18-CoA-18-oxo-dinor-LTB4 <=> CoA + H+ + omega-carboxy-trinor-LTB4  (cytosol)
   Genes: V3C99_017659
   Evidence: PMID 11673457

38. 3-Hydroxyacyl Coenzyme A Dehydrogenase, EC 1.1.1.35
   NAD+ + 20-CoA-20-oxo-18r-hydroxy-LTB4 <=> H+ + NADH + 18,20-dioxo-20-CoA-LTB4  (cytosol)
   Genes: V3C99_009075
   Evidence: PMID 12054595

39. Carbonyl Reductase (NADPH), EC 1.1.1.184
   H+ + NADPH + 12-oxo-20-carboxy-LTB4 <=> NADP+ + 12-oxo-10,11-dihydro-20-COOH-LTB4  (mitochondria)
   Genes: V3C99_007878
   Evidence: PMID 8244977, 9862787

40. Carbonyl Reductase (NADPH), EC 1.1.1.184
   H+ + NADPH + 12-oxo-20-carboxy-LTB4 <=> NADP+ + 12-oxo-10,11-dihydro-20-COOH-LTB4  (peroxisome)
   Genes: V3C99_007878
   Evidence: PMID 8244977, 9862787

41. Formation of Thromboxane B2
   H2O + thromboxane A2 <=> thromboxane B2  (cytosol)
   Evidence: PMID 21962087

Subsystem: Eicosanoid metabolism